Organism: Mus musculus
Source: TRRUST v2
Content: regulatory links found by sentence-based text mining and checked by hand

Activated targets (13):
- Pou5f1 (POU domain, class 5, transcription factor 1): PMID 20659708
- Ctnnb1 (catenin beta 1): PMID 11986304, 19650108
- Mmp13 (matrix metallopeptidase 13): PMID 17971297, 19783677
- Elane (elastase, neutrophil expressed): PMID 14594802
- Dll1 (delta like canonical Notch ligand 1): PMID 15545629
- Mmp7 (matrix metallopeptidase 7): PMID 11158322
- Ovol1 (ovo like zinc finger 1): PMID 11983900
- Msx2 (msh homeobox 2): PMID 14551209
- Ptgs2 (prostaglandin-endoperoxide synthase 2): PMID 14552705, 17945188, 19783677
- Mesp1 (mesoderm posterior 1): PMID 23417899
- Col11a1 (collagen, type XI, alpha 1): PMID 18280717
- Lrp5 (low density lipoprotein receptor-related protein 5): PMID 19650108
- Col2a1 (collagen, type II, alpha 1): PMID 22815835

Repressed targets (7):
- Cdh1 (cadherin 1): PMID 17452626
- Runx2 (runt related transcription factor 2): PMID 16267835
- Il4 (interleukin 4): PMID 18579517
- Pou1f1 (POU domain, class 1, transcription factor 1): PMID 20807761
- Dsg4 (desmoglein 4): PMID 19683850
- Il13 (interleukin 13): PMID 18579517
- Il5 (interleukin 5): PMID 18579517

Targets, direction not stated (12):
- Ccl7 (C-C motif chemokine ligand 7): PMID 11118053
- Cdx4 (caudal type homeobox 4): PMID 16309666
- Dkk1 (dickkopf WNT signaling pathway inhibitor 1): PMID 25545010
- Fgf18 (fibroblast growth factor 18): PMID 17158875
- Foxj1 (forkhead box J1): PMID 18723525
- Hes7 (hes family bHLH transcription factor 7): PMID 23326414
- mt-Co2 (cytochrome c oxidase II, mitochondrial): PMID 19783677
- Ncam1 (neural cell adhesion molecule 1): PMID 11696550
- Neurog1 (neurogenin 1): PMID 15031118
- Rag2 (recombination activating gene 2): PMID 12244173
- Tcf3 (transcription factor 3): PMID 8479911
- Zbtb16 (zinc finger and BTB domain containing 16): PMID 19723763

Transcription factor: Lef1 (lymphoid enhancer binding factor 1)
